Automatic matches of the figure's words to Homo sapiens gene names (unchecked): MYD88, TRIM63, IFIH1, IFNA1, IFNA2, IFNA4, IFNA5, IFNA7, IFNA8, IFNA17, IFNB1, IFNA6, IFNA10, IFNA13, IFNA14, IFNA16, IFNA21, IFNW1, IFNK, ADAR

Caption: Conceptual model of possible molecular events describing OsHV-1 and Crassostrea gigas interactions in the infected oyster cells. Replicating OsHV-1 DNA amplifies the production of viral RNAs, dsRNAs and proteins necessary for virion assembly and responsible of some host-pathogen interactions (e.g. OsHV-1 IAPs). The binding of viral DNAs and dsRNAs to specific oyster receptors, namely endogenous TLRs (eTLRs) and RIG-I/MDA5 proteins, activates the Toll and Interferon pathway, respectively (red boxes) and leads to the transcription of antiviral effectors (green boxes). Pro-apoptotic genes, like caspases, Pro-PO elements, like tyrosinases and laccases, and interferon stimulated genes, like viperin and ADAR-1 are upregulated during OsHV-1 infection. These antiviral effectors control the virus, which counteracts by expressing anti-apoptotic viral genes (IAPs, like ORF99). Oyster ADAR-1 edits dsRNAs with a mechanism known as A-to-I editing, producing G mismatches that impair dsRNAs, and possibly making the edited dsRNAs less effective in activating dsRNA receptors, while the impact on OsHV-1 replication is unknown. A few oyster miRNAs are regulated during OsHV-1 infection, but their function in controlling host and viral genes remain unclear
Paper: Parallel analysis of miRNAs and mRNAs suggests distinct regulatory networks in Crassostrea gigas infected by Ostreid herpesvirus 1. Umberto Rosani, et al. BMC Genomics. 2020;21:620. PMC7488030, Fig. 8
Pathway figure: Conceptual model of possible molecular events describing OsHV-1 and Crassostrea gigas interactions in the infected oyster cells
